UMP(out) + UDP-alpha-D-glucose(in) = UMP(in) + UDP-alpha-D-glucose(out)
Rhea reaction RHEA:72731

Left side:
- UMP [uridine 5'-monophosphate(2−)] (outside): CHEBI:57865; formula C9H11N2O9P, charge -2; SMILES O=c1ccn([C@@H]2O[C@H](COP(=O)([O-])[O-])[C@@H](O)[C@H]2O)c(=O)[nH]1
- UDP-alpha-D-glucose [UDP-α-D-glucose(2−)] (inside): CHEBI:58885; formula C15H22N2O17P2, charge -2; SMILES O=c1ccn([C@@H]2O[C@H](COP(=O)([O-])OP(=O)([O-])O[C@H]3O[C@H](CO)[C@@H](O)[C@H](O)[C@H]3O)[C@@H](O)[C@H]2O)c(=O)[nH]1
Right side:
- UMP [uridine 5'-monophosphate(2−)] (inside): CHEBI:57865; formula C9H11N2O9P, charge -2; SMILES O=c1ccn([C@@H]2O[C@H](COP(=O)([O-])[O-])[C@@H](O)[C@H]2O)c(=O)[nH]1
- UDP-alpha-D-glucose [UDP-α-D-glucose(2−)] (outside): CHEBI:58885; formula C15H22N2O17P2, charge -2; SMILES O=c1ccn([C@@H]2O[C@H](COP(=O)([O-])OP(=O)([O-])O[C@H]3O[C@H](CO)[C@@H](O)[C@H](O)[C@H]3O)[C@@H](O)[C@H]2O)c(=O)[nH]1
Reaction SMILES (left to right): O=C1C=CN([C@@H]2O[C@H](COP(=O)([O-])[O-])[C@@H](O)[C@H]2O)C(=O)N1.O=C1C=CN([C@@H]2O[C@H](COP(=O)([O-])OP(=O)([O-])O[C@H]3O[C@H](CO)[C@@H](O)[C@H](O)[C@H]3O)[C@@H](O)[C@H]2O)C(=O)N1>>O=C1C=CN([C@@H]2O[C@H](COP(=O)([O-])[O-])[C@@H](O)[C@H]2O)C(=O)N1.O=C1C=CN([C@@H]2O[C@H](COP(=O)([O-])OP(=O)([O-])O[C@H]3O[C@H](CO)[C@@H](O)[C@H](O)[C@H]3O)[C@@H](O)[C@H]2O)C(=O)N1
Status: approved, transport across a membrane, chemically balanced.
Cross-references: Reactome R-HSA-9792608.2

Enzymes curated in Swiss-Prot (10 proteins, 5 organisms):
- Homo sapiens (Human): SLC35A2, UDP-galactose translocator (P78381; experimental; PMID:12682060); SLC35D2, Nucleotide sugar transporter SLC35D2 (Q76EJ3; curator inference; PMID:15082721); SLC35D1, Nucleotide sugar transporter SLC35D1 (Q9NTN3; experimental; PMID:31423530)
- Bos taurus (Bovine): SLC35D2, Nucleotide sugar transporter SLC35D2 (A2VE55; by similarity); SLC35A2, UDP-galactose translocator (Q58DA6; by similarity)
- Canis lupus familiaris (Dog) (Canis familiaris): SLC35A2, UDP-galactose translocator (Q8WMS0; by similarity)
- Mus musculus (Mouse): Slc35d1, Nucleotide sugar transporter SLC35D1 (A2AKQ0; by similarity); Slc35d2, Nucleotide sugar transporter SLC35D2 (Q762D5; by similarity); Slc35a2, UDP-galactose translocator (Q9R0M8; by similarity)
- Pongo abelii (Sumatran orangutan) (Pongo pygmaeus abelii): SLC35D2, Nucleotide sugar transporter SLC35D2 (Q5RDC9; by similarity)

Literature: PMID:12682060, PMID:31423530
